Left side:
- 2-hydroxyoctadecanoate: CHEBI:76724; formula C18H35O3, charge -1; SMILES CCCCCCCCCCCCCCCCC(O)C(=O)[O-]
- O2 [dioxygen]: CHEBI:15379; formula O2, charge 0; SMILES O=O
Right side:
- 2-oxooctadecanoate: CHEBI:17162; formula C18H33O3, charge -1; SMILES CCCCCCCCCCCCCCCCC(=O)C(=O)[O-]
- H2O2 [hydrogen peroxide]: CHEBI:16240; formula H2O2, charge 0; SMILES OO
Reaction SMILES (left to right): CCCCCCCCCCCCCCCCC(O)C(=O)[O-].O=O>>CCCCCCCCCCCCCCCCC(=O)C(=O)[O-].[H]OO[H]
Status: approved, chemically balanced.

Enzymes curated in Swiss-Prot (3 proteins, 3 organisms):
- Lactobacillus jensenii: F6H94_08130, L-lactate oxidase (A0A5N1I561; experimental; PMID:34555022)
- Lysinibacillus sphaericus (strain C3-41): Bsph_0911, L-lactate oxidase (B1HZY7; experimental; PMID:34555022)
- Roseobacter sp. (strain GAI101): RGAI101_4115, L-lactate oxidase (B7RR92; experimental; PMID:34555022)

Literature: PMID:34555022

These participants make up RHEA:68964: 2-hydroxyoctadecanoate + O2 = 2-oxooctadecanoate + H2O2
Gene Ontology function: GO:0033714 secondary-alcohol oxidase activity
Specific form of: a secondary alcohol + O2 = a ketone + H2O2 (RHEA:23180); a 2-hydroxy carboxylate + O2 = a 2-oxocarboxylate + H2O2 (RHEA:67936)
